Compound: Hexahydroxydiphenic acid
KEGG compound C23062
Also called: 4,4',5,5',6,6'-Hexahydroxydiphenic acid

[Properties]
* Formula: C14H10O10
* Exact mass: 338.0274
* Mol weight: 338.22

[Reactions]
* Punicalagin + 2 H2O <=> Punicalin + Hexahydroxydiphenic acid (R13524, EC 3.1.1.124)
* Hexahydroxydiphenic acid <=> Ellagic acid + 2 H2O (R13525, EC 3.1.1.124)

[Cross-references]
* CAS: 128785-08-0
* PubChem: 513131713
